Organism: Drosophila melanogaster (Fruit fly)

Member: Thymidylate kinase, gene Dtymk, UniProt A1ZB29, EC 2.7.4.9
  dTMP + ATP => dTDP + ADP [RHEA:13517] PMID:38518117
  dUMP + ATP => dUDP + ADP [RHEA:30655] PMID:38518117
  Cofactors: Mg(2+)
  Evidence for the pathway: curator inference (PMID:38518117)
Member: Thymidylate synthase, gene Ts, UniProt O76511, EC 2.1.1.45
  dUMP + (6R)-5,10-methylene-5,6,7,8-tetrahydrofolate = 7,8-dihydrofolate + dTMP [RHEA:12104]

Pathway: dTTP biosynthesis (pyrimidine metabolism) in Drosophila melanogaster (Fruit fly).
